Reaction: (9Z,12Z)-octadecadienoate + H(+) + cholesterol = cholesteryl (9Z,12Z)-octadecadienoate + H2O
Mass and charge balanced.
Compounds:
- (9Z,12Z)-octadecadienoate (MNXM1108069; chebi:30245), C18H31O2, charge -1, SMILES CCCCC/C=C\C/C=C\CCCCCCCC(=O)[O-]
- H(+) (MNXM1; mnx:PROTON), H, charge 1, SMILES [H+]
- cholesterol (MNXM726122; chebi:16113), C27H46O, charge 0, SMILES CC(C)CCC[C@@H](C)[C@H]1CC[C@H]2[C@@H]3CC=C4C[C@@H](O)CC[C@]4(C)[C@H]3CC[C@]12C
- cholesteryl (9Z,12Z)-octadecadienoate (MNXM730826; chebi:41509), C45H76O2, charge 0, SMILES CCCCC/C=C\C/C=C\CCCCCCCC(=O)O[C@H]1CC[C@@]2(C)C(=CC[C@H]3[C@@H]4CC[C@H]([C@H](C)CCCC(C)C)[C@@]4(C)CC[C@@H]32)C1
- H2O (WATER; mnx:WATER), H2O, charge 0, SMILES [H]O[H]

The same reaction in each source database:
- BiGG: H+ + Chsterol c + Linoleic acid (all cis C18:2) n-6 = H2O H2O + Cholesterol-ester-lin
- BiGG: Chsterol c + H+ + Linoleic acid (all cis C18:2) n-6 = H2O H2O + Cholesterol-ester-lin
- VMH: Water + Cholesterol-ester-lin => h + cholesterol + linoleate

Names: EC:3.1.1.13; sterol esterase
EC numbers: 3.1.1.13 (sterol esterase)
Source identifiers: BiGG r1179, BiGG r1180, VMH r1179, VMH r1180
MetaNetX MNXR105448
